Candidate Homo sapiens genes, from OCR of the figure and alias matching: TNFSF14, SIPA1, COP1, BBX, TG

Caption: A simplified view of the phytochrome-mediated light signaling pathway in A. thaliana. For simplicity, PIF3 (phytochrome interacting factor 3) was used as a representative of PIFs and SPA1 (suppressor of phyA-105 1) as a representative of the SPA proteins (SPA1 to SPA4). In the dark (left panel), phytochromes are synthesized as the inactive Pr form, remaining in the cytoplasm. Meanwhile, PIF proteins accumulate in the nucleus and negatively regulate the expression of genes involved in photomorphogenesis (shown as a T-headed line), allowing skotomorphogenesis (shown as an arrow-headed line). In addition, the COP1(constitutive photomorphogenesis protein 1)/SPA1 complex degrades HY5 (elongated hypocotyl 5) and BBX28 (B-box domain protein 28) via the ubiquitin/26S proteasome-mediated pathway to inhibit photomorphogenesis. Under light condition (right panel), photoactivated phytochromes (Pfr) accumulate in the nucleus (For phyA, FHY1 (far-red elongated hypocotyl 1) and FHL (FHY1-like) are the facilitators for the nuclear localization. Here, only FHY1 is shown for simplicity). In the nucleus, the Pfr form interacts with downstream signaling components such as PIF3 and the COP1/SPA1 complex. Phytochromes inactivate PIF3 via the 26S proteasome-mediated degradation pathway, and also inactivate the COP1/SPA1 complex by inducing dissociation, in which COP1 is subsequently exported to the cytoplasm. Among B-box proteins, BBX21 binds to the T/G box region of HY5 promoter and upregulates its expression. Thus, the inactivation of the COP1/SPA1 complex and BBX21 function contribute to the accumulation of HY5. In turn, HY5 induces the expression of light-responsive genes for photomorphogenesis (red arrow), and also suppresses BBX30 and BBX31, the negative regulators of photomorphogenesis, all of which promote photomorphogenic development.
Paper: Regulation of Photomorphogenic Development by Plant Phytochromes. Sharanya Tripathi, et al. Int J Mol Sci. 2019 Dec;20(24):6165. PMC6941077, F2
Pathway figure: A simplified view of the phytochrome-mediated light signaling pathway in A
